Possible Homo sapiens genes, matched automatically to the figure's text: EZH2, PTEN, MTOR, MIR195, TWIST1, ZEB1

Caption: Regulatory networks of miRNAs and PI3K/AKT pathway in controlling EMT and cancer stemness in human tumors including endometrial cancer. Activation of PI3K/AKT signaling plays an essential role in promoting EMT and cancer stem cell phenotypes. Interactions between PI3K/AKT and other pathways regulate EMT/CSC. MiRNAs function as both upstream mediators and downstream effectors to affect PI3K/AKT pathway activities. References showing the regulatory interactions are indicated. Verified interactions in endometrial cancer were underlined.
Paper: The impact of microRNA-mediated PI3K/AKT signaling on epithelial-mesenchymal transition and cancer stemness in endometrial cancer. Peixin Dong, et al. J Transl Med. 2014;12:231. PMC4145234, Figure 1
Pathway figure: Regulatory networks of miRNAs and PI3K/AKT pathway in controlling EMT and cancer stemness in human tumors including endometrial cancer
